MNXR118210: reaction in the MetaNetX namespace

Reaction: 11-dehydro-15-oxo spinosyn macrolactone + H2O = 15-oxo spinosyn macrolactone
Mass and charge balanced.
Compounds:
- 11-dehydro-15-oxo spinosyn macrolactone (MNXM97371; metacycM:CPD-14628), C24H34O5, charge 0, SMILES CC[C@H]1CCC[C@H](O)[C@@H](C)C(=O)/C=C/C=C\C[C@H](O)C/C=C/C=C/C=C/C(=O)O1
- H2O (WATER; mnx:WATER), H2O, charge 0, SMILES [H]O[H]
- 15-oxo spinosyn macrolactone (MNXM97373; metacycM:CPD-14627), C24H36O6, charge 0, SMILES CC[C@H]1CCC[C@H](O)[C@@H](C)C(=O)C/C=C/[C@H](O)C[C@H](O)C/C=C/C=C/C=C/C(=O)O1

The same reaction in each source database:
- MetaCyc RXN-13627: 15-oxo spinosyn macrolactone => 11-dehydro-15-oxo spinosyn macrolactone + H2O
- ModelSEED rxn45600: (3E,5E,7E,10R,12R,13E,17R,18S,22S)-22-ethyl-10,12,18-trihydroxy-17-methyl-1-oxacyclodocosa-3,5,7,13-tetraene-2,16-dione = H2O + (3E,5E,7E,10R,12Z,14E,17R,18S,22S)-22-ethyl-10,18-dihydroxy-17-methyl-1-oxacyclodocosa-3,5,7,12,14-pentaene-2,16-dione
